# Nephrogenic Diabetes Insipidus, Type II
Organism: Homo sapiens
Source: DisGeNet, disease

Members (3):
AQP2, AVPR2, PRKCA